Pathway figure: Transcriptomic Profiles of Splenic CD19+ B Cells in Mice Chronically Infected With the Larval Echinococcus granulosus
Paper: Transcriptomic Profiles of Splenic CD19+ B Cells in Mice Chronically Infected With the Larval Echinococcus granulosus. Shiping Xu, et al. Front Vet Sci. 2022;9:848458. PMC9082817, F7
Possible Homo sapiens genes, matched automatically to the figure's text: POSTN, CDH2, COL1A1, COL6A2, IFITM2, MMP14, COL1A2, CD14, NRIP3, CD63, CD34, STEAP4, CAV1, CD46, IFITM1, TGFBR3, CD55, ALOX12, MFGE8, ENPP2, ITGAV, IL1R1, GM2A, CFH, F5, SLAMF1, AGPAT4, SULT1A1, LIFR, ITGA2B, CYP1B1, PDGFRA, GPX3, LILRA6, PF4, NFIL3, FN1, OSMR, PDCD4, STAT1, COL6A1, IGHG1, MPL, MPI, CD9

Caption: Co-expression network of DEGs in the splenic B cells infected with the larval E. granulosus. The network was based on the mathematical relevance (Correlation > 0.99, Correlation < −0.99, and P-value < 0.05) to search similar expression profiles of mRNAs using Cytoscape software (version 3.8.0). The hexagon represents inflammation-related genes. V represents the genes related to lipid metabolism. The diamond represents the DEGs in JAK-STAT signaling pathway and PI3K-AKT signaling pathway. Red and green indicate the upregulated and downregulated genes, respectively. The gray line represents the edge that interacts between genes.
